Reaction: 2 Ascorbate radical (MNXM1106980) = 2 L-ascorbate (MNXM727871) + H2O2 (MNXM732620)
Not balanced or not checked.
Compounds:
- Ascorbate radical (MNXM1106980; seedM:cpd00766)
- L-ascorbate (MNXM727871; chebi:38290), C6H7O6, charge -1, SMILES O=C1O[C@H]([C@@H](O)CO)C([O-])=C1O
- H2O2 (MNXM732620; chebi:16240), H2O2, charge 0, SMILES [H]OO[H]

The same reaction in each source database:
- ModelSEED: H2O2 + 2 L-Ascorbate = 2 Ascorbate radical

Names: RXN-3521; reac_731

Source identifiers: ModelSEED rxn30819
MetaNetX MNXR179438
